RSP5 (SGD:S000000927)
Organism: Saccharomyces cerevisiae S288C
Type: Gene Ontology causal activity model

Annotated activities:
- RSP5 acts in late endosome to vacuole transport via multivesicular body sorting pathway [PMID 17182849]
- RSP5 acts in positive regulation of receptor-mediated endocytosis [PMID 11179425]
- RSP5 acts in protein ubiquitination (input SIZ1) [PMID 23443663]
- RSP5 acts in positive regulation of fatty acid biosynthetic process [PMID 11007476]
- RSP5 acts in protein ubiquitination (part of protein transport to vacuole involved in ubiquitin-dependent protein catabolic process via the multivesicular body sorting pathway; input CPS1) [PMID 29444958]
- RSP5 acts in ubiquitin-dependent endocytosis (part of cellular response to stress; input THI7) [PMID 31658248]
- RSP5 acts in ubiquitin-dependent endocytosis (part of cellular response to vitamin B1; input THI72) [PMID 31658248]
- RSP5 acts in protein ubiquitination (input NFI1) [PMID 23443663]
- RSP5 acts in proteasome-mediated ubiquitin-dependent protein catabolic process [PMID 15713680]
- RSP5 acts in regulation of ribosomal large subunit export from nucleus [PMID 14608372]
- RSP5 acts in mitochondria-associated ubiquitin-dependent protein catabolic process (input MSP1) [PMID 21070972]
- RSP5 acts in mitochondria-associated ubiquitin-dependent protein catabolic process (input MDM34) [PMID 21070972]
- RSP5 acts in ubiquitin-dependent endocytosis (part of cellular response to L-arginine; input PUT4) [PMID 32800549]
- RSP5 acts in regulation of tRNA export from nucleus [PMID 14608372]
- RSP5 acts in mitochondrion organization [PMID 10366593]
- RSP5 acts in regulation of tRNA processing [PMID 14608372]
- RSP5 acts in poly(A)+ mRNA export from nucleus [PMID 27385342]
- RSP5 acts in ubiquitin-dependent endocytosis (part of cellular response to vitamin B1; input NRT1) [PMID 31658248]
- RSP5 acts in ubiquitin-dependent endocytosis (part of cellular response to vitamin B1; input THI7) [PMID 31658248]
- RSP5 acts in ubiquitin-dependent endocytosis [PMID 17344478]
- RSP5 acts in ubiquitin-dependent protein catabolic process (part of cellular response to heat; occurs in cytosol) [PMID 25344756]
- RSP5 acts causally upstream of or within ubiquitin-dependent endocytosis (primary input CHS3) [PMID 32421152]
- RSP5 acts in regulation of rRNA processing [PMID 14608372]
- RSP5 acts in positive regulation of proteasomal ubiquitin-dependent protein catabolic process (part of cellular response to heat) [PMID 24962567]
- RSP5 acts in regulation of protein localization [PMID 12867034]
- RSP5 acts in protein ubiquitination (input BSD2) [PMID 23443663]
- RSP5 acts in positive regulation of endocytosis [PMID 12654912]
- RSP5 has no recorded molecular function [PMID 17182850]
- RSP5 acts in regulation of dolichyl monophosphate biosynthetic process [PMID 18771750]
- RSP5 acts in mitochondria-associated ubiquitin-dependent protein catabolic process (input TOM70) [PMID 21070972]
- RSP5 acts in ubiquitin-dependent protein catabolic process via the multivesicular body sorting pathway [PMID 17344478]
- RSP5 acts in positive regulation of transcription by RNA polymerase II [PMID 11007476]
- RSP5 acts in regulation of ergosterol biosynthetic process [PMID 18771750]
- RSP5 acts in regulation of ubiquinone biosynthetic process [PMID 18771750]
- RSP5 acts in ribophagy [PMID 18670191]
- RSP5 acts in regulation of actin cytoskeleton organization [PMID 15855235]
- RSP5 acts in regulation of nitrogen utilization [PMID 15247235]
- RSP5 acts in regulation of mRNA export from nucleus [PMID 14608372, PMID 15713680]
- RSP5 acts in chromatin organization [PMID 12399376]
- RSP5 acts in ubiquitin-dependent protein catabolic process [PMID 9614172]
- RSP5 has phosphatidylinositol binding [PMID 15078904]
- RSP5 has ubiquitin binding [PMID 19252184]
- RSP5 has ubiquitin-protein transferase activity; input RPO21 [PMID 9108033]
- RSP5 has ubiquitin-protein transferase activity; input BSD2 [PMID 23443663]
- RSP5 has ubiquitin-protein transferase activity; input STE4 [PMID 21685393]
- RSP5 has ubiquitin-protein transferase activity [PMID 9108033]
- RSP5 has ubiquitin-protein transferase activity; input SEM1 [PMID 27694912]
- RSP5 has ubiquitin-protein transferase activity; input SIZ1 [PMID 23443663]
- RSP5 has ubiquitin-protein transferase activity; input NFI1 [PMID 23443663]
Other statements:
- RSP5 (located in Golgi apparatus) [PMID 14657247]
- RSP5 (located in cellular bud tip) [PMID 14608372]
- RSP5 (located in cytoplasm) [PMID 14657247]
- RSP5 (located in cytoplasm) [PMID 15078904]
- RSP5 (located in endosome membrane) [PMID 14657247]
- RSP5 (located in mitochondrion) [PMID 14576278]
- RSP5 (located in mitochondrion) [PMID 16823961]
- RSP5 (located in mitochondrion) [PMID 24769239]
- RSP5 (located in nucleus) [PMID 14608372]
- RSP5 (located in plasma membrane) [PMID 16622836]
- RSP5 (part of ubiquitin ligase complex) [PMID 9931424]